mirlet7b (ZFIN:ZDB-MIRNAG-081203-3)
Organism: Danio rerio
Type: Gene Ontology causal activity model

Annotated activities:
- dre-let-7b acts causally upstream of or within miRNA-mediated gene silencing by mRNA destabilization (input foxh1) [PMID 28077310]